Published model iSyn669: Reactions with no subsystem (part 1 of 3)
Organism: an organism that the file does not name
853 reactions.

- ATP + alpha-D-glucose ⇌ ADP + alpha-D-glucose 6-phosphate in the cell. 2.7.1.2b, no gene assigned.
- alpha-D-glucose 6-phosphate ⇌ beta-D-glucose-6-phosphate in the cell. 5.3.1.9a, no gene assigned.
- beta-D-glucose-6-phosphate ⇌ fructose-6-phosphate in the cell. 5.3.1.9b, no gene assigned.
- ATP + fructose-6-phosphate → ADP + fructose-1,6-bisphosphate in the cell. 2.7.1.11, no gene assigned.
- fructose-1,6-bisphosphate ⇌ D-glyceraldehyde-3-phosphate + dihydroxy-acetone phosphate in the cell. 4.1.2.13a, no gene assigned.
- D-glyceraldehyde-3-phosphate ⇌ dihydroxy-acetone phosphate in the cell. 5.3.1.1, no gene assigned.
- D-erythrose-4-phosphate + dihydroxy-acetone phosphate → D-sedoheptulose-1,7-bisphosphate in the cell. 4.1.2.13b, no gene assigned.
- D-sedoheptulose-1,7-bisphosphate + H2O → D-sedoheptulose-7-phosphate + phosphate O4P in the cell. 3.1.3.37, no gene assigned.
- D-ribose-5-phosphate + D-xylulose-5-phosphate ⇌ D-glyceraldehyde-3-phosphate + D-sedoheptulose-7-phosphate in the cell. 2.2.1.1a, no gene assigned.
- D-glyceraldehyde-3-phosphate + H+ + NAD+ + phosphate O4P → 1,3-diphosphateglycerate + NADH in the cell. 1.2.1.59a, no gene assigned.
- 1,3-diphosphateglycerate + NADPH → D-glyceraldehyde-3-phosphate + H+ + NADP+ + phosphate O4P in the cell. 1.2.1.59b, no gene assigned.
- D-glyceraldehyde-3-phosphate + H+ + NAD+ + phosphate O4P ⇌ 1,3-diphosphateglycerate + NADH in the cell. 1.2.1.12, no gene assigned.
- 3-phosphoglycerate + ATP ⇌ 1,3-diphosphateglycerate + ADP in the cell. 2.7.2.3, no gene assigned.
- D-erythrose-4-phosphate + D-xylulose-5-phosphate ⇌ D-glyceraldehyde-3-phosphate + fructose-6-phosphate in the cell. 2.2.1.1b, no gene assigned.
- D-glyceraldehyde-3-phosphate + D-sedoheptulose-7-phosphate ⇌ D-erythrose-4-phosphate + fructose-6-phosphate in the cell. 2.2.1.2, no gene assigned.
- D-erythrose-4-phosphate + H2O + phosphoenolpyruvate → 3-deoxy-D-arabino-heptulosonate-7-phosphate + phosphate O4P in the cell. 2.5.1.54, no gene assigned.
- 3-deoxy-D-arabino-heptulosonate-7-phosphate → 3-dehydroquinate + phosphate O4P in the cell. 4.2.3.4, no gene assigned.
- 3-dehydroquinate → 3-dehydro-shikimate + H2O in the cell. 4.2.1.10, no gene assigned.
- H+ + NADP+ + shikimate ⇌ 3-dehydro-shikimate + NADPH in the cell. 1.1.1.25, no gene assigned.
- ATP + CoA + succinate ⇌ ADP + phosphate O4P + succinyl-CoA in the cell. 6.2.1.5, no gene assigned.
- ATP + CoA + malate ⇌ ADP + L-malyl-CoA + phosphate O4P in the cell. 6.2.1.9, no gene assigned.
- GTP + L-aspartate + inosine-5'-phosphate ⇌ GDP + adenylo-succinate + phosphate O4P in the cell. 6.3.4.4, no gene assigned.
- adenylo-succinate ⇌ AMP + fumarate in the cell. 4.3.2.2a, no gene assigned.
- UQ + succinate ⇌ UQH2 + fumarate in the cell. 1.3.99.1, no gene assigned.
- 2 H+ + UQH2 + citb6f → 2 H+_thylac + UQ + citb6f* in the cell. citb6, no gene assigned.
- ADP + 3 H+_thylac + phosphate O4P ⇌ ATP + H2O + 3 H+ in the cell. 3.6.3.14, no gene assigned.
- 2 H+ + PSII* + UQ → PSII + UQH2 in the cell. UQ, no gene assigned.
- 4 H+ + O2 + 2 UQH2 → 2 H2O + 4 H+_thylac + 2 UQ in the cell. quinol oxidase, no gene assigned.
- Fd* + 2 H+ + UQ → Fd + UQH2 in the cell. cyclicPS, no gene assigned.
- Fd + PSI* → Fd* + PSI in the cell. Fd, no gene assigned.
- FNR + Fd* → FNR* + Fd in the cell. FNR, no gene assigned.
- FNR* + H+ + NADP+ → FNR + NADPH in the cell. 1.18.1.2, no gene assigned.
- 6 Fd* + 6 H+ + sulfite O3s ⇌ 6 Fd + 3 H2O + hydrogen sulfide H2s in the cell. 1.8.7.1, no gene assigned.
- O-acetyl-L-serine + hydrogen sulfide H2s ⇌ L-cysteine + acetate in the cell. 2.5.1.47, no gene assigned.
- ATP + L-cysteine → AMP + L-cysteinyl-tRNAcys + diphosphate in the cell. tRNA 6.1.1.16, no gene assigned.
- CTP + D-4'-phosphopantothenate + L-cysteine → CMP + R-4'-phosphopantothenoyl-L-cysteine + diphosphate in the cell. 6.3.2.5, no gene assigned.
- R-4'-phosphopantothenoyl-L-cysteine → CO2 + pantetheine 4'-phosphate in the cell. 4.1.1.36, no gene assigned.
- ATP + pantetheine 4'-phosphate → 3'-dephospho-CoA C21H35N7O13P2S + diphosphate in the cell. 2.7.7.3, no gene assigned.
- 3'-dephospho-CoA C21H35N7O13P2S + ATP → ADP + CoA in the cell. 2.7.1.24, no gene assigned.
- L-cysteine + glutathione → (5-L-glutamyl)-L-cysteine + cysteinylglycine in the cell. 2.3.2.2i, no gene assigned.
- (5-L-glutamyl)-L-cysteine → 5-oxoproline + L-cysteine in the cell. 2.3.2.4h, no gene assigned.
- 5-oxoproline + ATP + 2 H2O → ADP + L-glutamate + phosphate O4P in the cell. 3.5.2.9, no gene assigned.
- 2-ketoglutarate + L-aspartate ⇌ L-glutamate + oxaloacetate in the cell. 2.6.1.1a, no gene assigned.
- 2-ketoglutarate + L,L-diaminopimelate ⇌ H2O + L-glutamate + tetrahydrodipicolinate in the cell. 2.6.1.83, no gene assigned.
- ATP + L-glutamate → ADP + L-glutamate-5-phosphate in the cell. 2.7.2.11, no gene assigned.
- L-glutamate-5-phosphate + NADPH → H+ + L-glutamate gamma-semialdehyde + NADP+ + phosphate O4P in the cell. 1.2.1.41, no gene assigned.
- L-glutamate gamma-semialdehyde ⇌ H2O + pyrroline 5-carboxylate in the cell. SPONTPRO-RXN, no gene assigned.
- 2 H2O + H+ + NAD+ + pyrroline 5-carboxylate ⇌ L-glutamate + NADH in the cell. 1.5.1.12a, no gene assigned.
- H2O + L-glutamine ⇌ L-glutamate + ammonia H3N in the cell. 3.5.1.2a, no gene assigned.
- ATP + L-glutamate + ammonia H3N → ADP + L-glutamine + phosphate O4P in the cell. 6.3.1.2, no gene assigned.
- ATP + L-aspartyl-tRNAAsn + L-glutamine → ADP + L-asparaginyl-tRNAAsn + L-glutamate + phosphate O4P in the cell. tRNA 6.3.5.6, no gene assigned.
- H+ + 2 L-glutamate + NAD+ ⇌ 2-ketoglutarate + L-glutamine + NADH in the cell. 1.4.1.14, no gene assigned.
- D-isocitrate + H+ + NADP+ ⇌ 2-ketoglutarate + CO2 + NADPH in the cell. 1.1.1.42, no gene assigned.
- 2-ketoglutarate + NADPH + ammonia H3N → H2O + H+ + L-glutamate + NADP+ in the cell. 1.4.1.4, no gene assigned.
- L-glutamate ⇌ D-glutamate in the cell. 5.1.1.3, no gene assigned.
- ATP + D-glutamate + UDP-N-acetylmuramoyl-L-alanine → ADP + UDP-N-acetylmuramoyl-L-alanyl-D-glutamate + phosphate O4P in the cell. 6.3.2.9, no gene assigned.
- ATP + UDP-N-acetylmuramoyl-L-alanyl-D-glutamate + meso-diaminopimelate → ADP + UDP-N-acetylmuramoyl-L-alanyl-D-glutamyl-meso-2,6-diaminoheptanedioate + phosphate O4P in the cell. 6.3.2.13, no gene assigned.
- ATP + D-alanyl-D-alanine + UDP-N-acetylmuramoyl-L-alanyl-D-glutamyl-meso-2,6-diaminoheptanedioate → ADP + UDP-N-acetylmuramoyl-L-alanyl-D-glutamyl-meso-2,6-diaminoheptanedioate- D-alanyl-D-alanine + phosphate O4P in the cell. 6.3.2.10a, no gene assigned.
- UDP-N-acetylmuramoyl-L-alanyl-D-glutamyl-meso-2,6-diaminoheptanedioate- D-alanyl-D-alanine + undecaprenyl phosphate → UMP + undecaprenyl-diphospho-N-acetylmuramoyl-L-alanyl-D-glutamyl-meso-2,6-diaminopimeloyl-D-alanyl-D-alanine in the cell. 2.7.8.13a, no gene assigned.
- H2O + UMP ⇌ phosphate O4P + uridine in the cell. 3.1.3.5g, no gene assigned.
- L-ornithine + carbamoyl-phosphate ⇌ citrulline + phosphate O4P in the cell. 2.1.3.3, no gene assigned.
- ATP + L-aspartate + citrulline ⇌ AMP + L-arginino-succinate + diphosphate in the cell. 6.3.4.5a, no gene assigned.
- L-arginino-succinate ⇌ L-arginine + fumarate in the cell. 4.3.2.1, no gene assigned.
- ATP + L-arginine → AMP + L-arginyl-tRNAarg + diphosphate in the cell. tRNA 6.1.1.19, no gene assigned.
- L-arginine → CO2 + agmatine in the cell. 4.1.1.19, no gene assigned.
- H2O + agmatine → putrescine + Urea CH4N2O in the cell. 3.5.3.11, no gene assigned.
- H2O + Urea CH4N2O → CO2 + 2 ammonia H3N in the cell. 3.5.1.5, no gene assigned.
- H2O + H+ + L-alanine + NAD+ ⇌ NADH + ammonia H3N + pyruvate in the cell. 1.4.1.1, no gene assigned.
- H2O + L-asparagine ⇌ L-aspartate + ammonia H3N in the cell. 3.5.1.1, no gene assigned.
- H2O + L-aspartate + O2 → H2O2 + ammonia H3N + oxaloacetate in the cell. 1.4.3.16, no gene assigned.
- L-serine ⇌ ammonia H3N + pyruvate in the cell. 4.3.1.19b, no gene assigned.
- ATP + UTP + ammonia H3N → ADP + CTP + phosphate O4P in the cell. 6.3.4.2, no gene assigned.
- CTP + H2O → UTP + ammonia H3N in the cell. 3.5.4.13a, no gene assigned.
- H2O + UTP → UMP + diphosphate in the cell. 3.6.1.19e, no gene assigned.
- ATP + UMP ⇌ ADP + UDP in the cell. 2.7.4.14a, no gene assigned.
- UMP + diphosphate ⇌ 5-phosphoribosyl 1-pyrophosphate + uracil in the cell. 2.4.2.9, no gene assigned.
- N-(5'-phosphoribosyl)-anthranilate + diphosphate ⇌ 5-phosphoribosyl 1-pyrophosphate + anthranilate in the cell. 2.4.2.18, no gene assigned.
- diphosphate + phosphoribosyl-ATP ⇌ 5-phosphoribosyl 1-pyrophosphate + ATP in the cell. 2.4.2.17, no gene assigned.
- diphosphate + orotidine-5'-phosphate ⇌ 5-phosphoribosyl 1-pyrophosphate + orotate in the cell. 2.4.2.10, no gene assigned.
- 5-phosphoribosyl 1-pyrophosphate + H2O + L-glutamine → 5-phospho-beta-D-ribosyl-amine + L-glutamate + diphosphate in the cell. 2.4.2.14, no gene assigned.
- 5-phospho-beta-D-ribosyl-amine + ATP + glycine → 5-phospho-ribosyl-glycineamide + ADP + phosphate O4P in the cell. 6.3.4.13, no gene assigned.
- 10-formyl-tetrahydrofolate + 5-phospho-ribosyl-glycineamide ⇌ 5'-phosphoribosyl-N-formylglycineamide + tetrahydrofolate in the cell. 2.1.2.2a, no gene assigned.
- 5'-phosphoribosyl-N-formylglycineamide + ATP + H2O + L-glutamine → 5-phosphoribosyl-N-formylglycineamidine + ADP + L-glutamate + phosphate O4P in the cell. 6.3.5.3, no gene assigned.
- 5-phosphoribosyl-N-formylglycineamidine + ATP → 5-aminoimidazole ribonucleotide + ADP + phosphate O4P in the cell. 6.3.3.1, no gene assigned.
- 4-carboxyaminoimidazole ribonucleotide ⇌ 5-aminoimidazole ribonucleotide + CO2 in the cell. 4.1.1.21, no gene assigned.
- 5-aminoimidazole ribonucleotide ⇌ hydroxymethylpyrimidine phosphate in the cell. PYRIMSYN1-RXN, no gene assigned.
- ATP + hydroxymethylpyrimidine ⇌ ADP + hydroxymethylpyrimidine phosphate in the cell. 2.7.1.49, no gene assigned.
- ATP + hydroxymethylpyrimidine phosphate ⇌ 4-amino-5-hydroxymethyl-2-methylpyrimidine-pyrophosphate + ADP in the cell. 2.7.4.7, no gene assigned.
- 4-amino-5-hydroxymethyl-2-methylpyrimidine-pyrophosphate + 4-methyl-5-(beta-hydroxyethyl)thiazole phosphate → diphosphate + thiamine-phosphate in the cell. 2.5.1.3, no gene assigned.
- ATP + thiamine-phosphate → ADP + thiamine diphosphate in the cell. 2.7.4.16, no gene assigned.
- phosphoenolpyruvate + shikimate-3-phosphate ⇌ 5-enolpyruvyl-shikimate-3-phosphate + phosphate O4P in the cell. 2.5.1.19, no gene assigned.
- 5-enolpyruvyl-shikimate-3-phosphate → chorismate + phosphate O4P in the cell. 4.2.3.5, no gene assigned.
- L-glutamine + chorismate → L-glutamate + anthranilate + pyruvate in the cell. 4.1.3.27, no gene assigned.
- L-glutamate → 4-aminobutyrate + CO2 in the cell. 4.1.1.15a, no gene assigned.
- ATP + L-glutamate → AMP + L-glutamyl-tRNAGlu + diphosphate in the cell. tRNA 6.1.1.17, no gene assigned.
- ATP + L-glutamine + L-glutamyl-tRNAGlu → ADP + L-glutamate + L-glutaminyl-tRNAGln + phosphate O4P in the cell. tRNA _6.3.5.7, no gene assigned.
- L-glutamate + phenylpyruvate ⇌ 2-ketoglutarate + L-phenylalanine in the cell. 2.6.1.9b, no gene assigned.
- 2-ketoglutarate + 3-sulfinoalanine → 3-sulfinyl-pyruvate + L-glutamate in the cell. 2.6.1.1b, no gene assigned.
- L-glutamate + imidazole acetol-phosphate ⇌ 2-ketoglutarate + L-histidinol-phosphate in the cell. 2.6.1.9a, no gene assigned.
- 2-keto-isovalerate + L-glutamate ⇌ 2-ketoglutarate + L-valine in the cell. 2.6.1.42a, no gene assigned.
- 2-ketoglutarate + L-isoleucine ⇌ 2-keto-3-methyl-valerate + L-glutamate in the cell. 2.6.1.42b, no gene assigned.
- 2-ketoisocaproate + L-glutamate → 2-ketoglutarate + L-leucine in the cell. 2.6.1.42c, no gene assigned.
- 2-ketoglutarate + N-acetyl-L-ornithine ⇌ L-glutamate + N-acetyl-L-glutamate 5-semialdehyde in the cell. 2.6.1.11, no gene assigned.
- L-glutamine + chorismate ⇌ 4-amino-4-deoxychorismate + L-glutamate in the cell. 2.6.1.85, no gene assigned.
- 4-amino-4-deoxychorismate ⇌ p-aminobenzoate + pyruvate in the cell. 4.1.3.38, no gene assigned.
- (2-amino-4-hydroxy-7,8-dihydropteridin-6-yl)methyl diphosphate + p-aminobenzoate → 7,8-dihydropteroate + diphosphate in the cell. 2.5.1.15, no gene assigned.
- 7,8-dihydropteroate + ATP + L-glutamate → 7,8-dihydrofolate + ADP + phosphate O4P in the cell. 6.3.2.12, no gene assigned.
- H+ + NADP+ + tetrahydrofolate ⇌ 7,8-dihydrofolate + NADPH in the cell. 1.5.1.3, no gene assigned.
- H2O + L-histidinol-phosphate ⇌ histidinol + phosphate O4P in the cell. 3.1.3.15, no gene assigned.
- H+ + NAD+ + histidinol → NADH + histidinal in the cell. 1.1.1.23a, no gene assigned.
- H2O + H+ + NAD+ + histidinal → L-histidine + NADH in the cell. 1.1.1.23b, no gene assigned.
- ATP + L-histidine → AMP + L-histidyl-tRNAhis + diphosphate in the cell. tRNA 6.1.1.21, no gene assigned.
- L-histidine + glutathione → (5-L-glutamyl)-L-histidine + cysteinylglycine in the cell. 2.3.2.2p, no gene assigned.
- (5-L-glutamyl)-L-histidine → 5-oxoproline + L-histidine in the cell. 2.3.2.4o, no gene assigned.
- L-histidine → His in the cell. Hisbm, no gene assigned.
- 0.206837 16C-lipidbm + 0.00351776 18C-lipidbm + 0.0144818 (6Z,9Z,12Z,15Z)18C-lipidbm + 0.0503191 (6Z,9Z,12Z)18C-lipidbm + 0.0179711 (9Z,12Z,15Z)18C-lipidbm + 0.0356837 (9Z,12Z)18C-lipidbm + 0.0157341 (9Z)16C-lipidbm + 0.031886 (9Z)18C-lipidbm + 0.140389 AMPbm + 59.28 ATP + 0.499149 Ala + 0.28742 Arg + 0.234232 Asn + 0.234232 Asp + 0.123746 CMPbm + 0.0272818 Chlabm + 0.088988 Cys + 0.123746 GMPbm + 0.255712 Gln + 0.255712 Glu + 0.595297 Gly + 0.0145062 Glycbm + 0.092056 His + 0.282306 Ile + 0.437778 Leu + 0.00820225 Lycopbm + 0.333448 Lys + 0.149336 Met + 0.180021 Phe + 0.214798 Pro + 0.209684 Ser + 0.246506 Thr + 0.055234 Trp + 0.133993 Tyr + 0.140389 UMPbm + 0.411184 Val + 0.0241506 dATPbm + 0.0217298 dCTPbm + 0.0217298 dGTPbm + 0.0241506 dTTPbm → 59.28 ADP + BM + 59.305 phosphate O4P in the cell. Biomass, no gene assigned.
- S-methyl-5'-thioadenosine + phosphate O4P → 5-methylthioribose-1-phosphate + adenine in the cell. 2.4.2.28, no gene assigned.
- 5-methylthioribose-1-phosphate → 5-methylthioribulose-1-phosphate in the cell. 5.3.1.23, no gene assigned.
- AMP + diphosphate ⇌ 5-phosphoribosyl 1-pyrophosphate + adenine in the cell. 2.4.2.7a, no gene assigned.
- GMP + diphosphate ⇌ 5-phosphoribosyl 1-pyrophosphate + guanine in the cell. 2.4.2.7b, no gene assigned.
- 5-phosphoribosyl 1-pyrophosphate + quinolinate → CO2 + diphosphate + nicotinate nucleotide in the cell. 2.4.2.19, no gene assigned.
- H2O + nicotinate nucleotide → nicotinate D-ribonucleoside + phosphate O4P in the cell. 3.1.3.5k, no gene assigned.
- nicotinate + ribose-1-phosphate ⇌ nicotinate D-ribonucleoside + phosphate O4P in the cell. 2.4.2.1, no gene assigned.
- ATP + nicotinate D-ribonucleoside → ADP + nicotinate nucleotide in the cell. 2.7.1.1, no gene assigned.
- ATP + nicotinate nucleotide → deamido-NAD + diphosphate in the cell. 2.7.7.1a, no gene assigned.
- ATP + H2O + L-glutamine + deamido-NAD → AMP + H+ + L-glutamate + NAD+ + diphosphate in the cell. 6.3.5.1, no gene assigned.
- ATP + L-glutamate + tetrahydrofolate ⇌ ADP + phosphate O4P + tetrahydrofolate-L-glutamate in the cell. 6.3.2.17a, no gene assigned.
- RNAn1 + phosphate O4P → UDP in the cell. 2.7.7.8c, no gene assigned.
- CMP + H2O ⇌ cytidine + phosphate O4P in the cell. 3.1.3.5h, no gene assigned.
- H2O + dCMP ⇌ deoxycytidine + phosphate O4P in the cell. 3.1.3.5i, no gene assigned.
- RNAn1 + phosphate O4P → CDP in the cell. 2.7.7.8d, no gene assigned.
- ATP + CDP ⇌ ADP + CTP in the cell. 2.7.4.6f, no gene assigned.
- CTP → RNAn1 + diphosphate in the cell. 2.7.7.6d, no gene assigned.
- RNAn1 + phosphate O4P → ADP in the cell. 2.7.7.8a, no gene assigned.
- RNAn1 + phosphate O4P → GDP in the cell. 2.7.7.8b, no gene assigned.
- 2-C-methyl-D-erythritol-4-phosphate + CTP → 4-(cytidine 5'-diphospho)-2-C-methyl-D-erythritol + diphosphate in the cell. 2.7.7.60, no gene assigned.
- 4-(cytidine 5'-diphospho)-2-C-methyl-D-erythritol + ATP → 2-phospho-4-(cytidine 5'-diphospho)-2-C-methyl-D-erythritol + ADP in the cell. 2.7.1.148, no gene assigned.
- 2-phospho-4-(cytidine 5'-diphospho)-2-C-methyl-D-erythritol → 2-C-methyl-D-erythritol-2,4-cyclodiphosphate + CMP in the cell. 4.6.1.12, no gene assigned.
- 1-hydroxy-2-methyl-2-(E)-butenyl 4-diphosphate + H2O + a protein disulfide ⇌ 2-C-methyl-D-erythritol-2,4-cyclodiphosphate + a protein dithiol in the cell. 1.17.7.1, no gene assigned.
- a protein disulfide ⇌ H2O + a protein dithiol in the cell. a protein dithiol H2R1Protein2R2R3S2, no gene assigned.
- CTP + alpha-D-glucose 1-phosphate → CDP-D-glucose + diphosphate in the cell. 2.7.7.33, no gene assigned.
- CDP-D-glucose → CDP-4-dehydro-6-deoxy-D-glucose + H2O in the cell. 4.2.1.45, no gene assigned.
- CTP + an L-phosphatidate → a CDP-diacylglycerol C14H19N3O15R1R2P2 + diphosphate in the cell. 2.7.7.41, no gene assigned.
- a CDP-diacylglycerol C14H19N3O15R1R2P2 + sn-glycerol-3-phosphate → CMP + an L-1-phosphatidylglycerol-phosphate in the cell. 2.7.8.5, no gene assigned.
- ATP + CMP ⇌ ADP + CDP in the cell. 2.7.4.14b, no gene assigned.
- H2O + dCDP + thioredoxin ⇌ CDP + thioredoxin disulfide in the cell. 1.17.4.1d, no gene assigned.
- H2O + dUDP + thioredoxin ⇌ UDP + thioredoxin disulfide in the cell. 1.17.4.1e, no gene assigned.
- H2O + dIDP + thioredoxin ⇌ IDP + thioredoxin disulfide in the cell. 1.17.4.1b, no gene assigned.
- ITP + inosine-5'-phosphate ⇌ 2 IDP in the cell. 2.7.4.3c, no gene assigned.
- ATP + IDP ⇌ ADP + ITP in the cell. 2.7.4.6j, no gene assigned.
- H2O + ITP → diphosphate + inosine-5'-phosphate in the cell. 3.6.1.19a, no gene assigned.
- H2O + inosine-5'-phosphate ⇌ phosphoribosyl-formamido-carboxamide in the cell. 3.5.4.10, no gene assigned.
- 10-formyl-tetrahydrofolate + aminoimidazole carboxamide ribonucleotide ⇌ phosphoribosyl-formamido-carboxamide + tetrahydrofolate in the cell. 2.1.2.3, no gene assigned.
- L-serine + tetrahydrofolate ⇌ 5,10-methylene-THF + H2O + glycine in the cell. 2.1.2.1, no gene assigned.
- 5,10-methylene-THF + FADH2 + dUMP → FAD + dTMP + tetrahydrofolate in the cell. 2.1.1.148, no gene assigned.
- H2O + thymidine ⇌ dTMP + phosphate O4P in the cell. 3.1.3.5j, no gene assigned.
- ATP + dTMP ⇌ ADP + dTDP in the cell. 2.7.4.9a, no gene assigned.
- ATP + dTDP ⇌ ADP + dTTP in the cell. 2.7.4.6i, no gene assigned.
- dTTP ⇌ DNAn1 + diphosphate in the cell. 2.7.7.7d, no gene assigned.
- dCTP ⇌ DNAn1 + diphosphate in the cell. 2.7.7.7c, no gene assigned.
- dATP ⇌ DNAn1 + diphosphate in the cell. 2.7.7.7a, no gene assigned.
- dGTP ⇌ DNAn1 + diphosphate in the cell. 2.7.7.7b, no gene assigned.
- alpha-D-glucose 1-phosphate + dTTP → dTDP-D-glucose + diphosphate in the cell. 2.7.7.24, no gene assigned.
- dTDP-D-glucose ⇌ dTDP-D-galactose in the cell. 5.1.3.2b, no gene assigned.
- dTDP-D-glucose → H2O + dTDP-4-dehydro-6-deoxy-D-glucose in the cell. 4.2.1.46, no gene assigned.
- dTDP-4-dehydro-6-deoxy-D-glucose → dTDP-4-dehydro-6-deoxy-L-mannose in the cell. 5.1.3.13a, no gene assigned.
- H+ + NADP+ + dTDP-alpha-L-rhamnose ⇌ NADPH + dTDP-4-dehydro-6-deoxy-L-mannose in the cell. 1.1.1.133a, no gene assigned.
- GTP + dTDP-4-dehydro-6-deoxy-D-glucose → GDP-4-dehydro-6-deoxy-L-mannose + dTDP + phosphate O4P in the cell. 5.1.3.13b, no gene assigned.
- GDP-6-deoxy-L-mannose + H+ + NADP+ ⇌ GDP-4-dehydro-6-deoxy-L-mannose + NADPH in the cell. 1.1.1.133b, no gene assigned.
- 4-carboxyaminoimidazole ribonucleotide + ATP + L-aspartate ⇌ 5'-phosphoribosyl-4-(N-succinocarboxamide)-5-aminoimidazole + ADP + phosphate O4P in the cell. 6.3.2.6, no gene assigned.
- 5'-phosphoribosyl-4-(N-succinocarboxamide)-5-aminoimidazole ⇌ aminoimidazole carboxamide ribonucleotide + fumarate in the cell. 4.3.2.2b, no gene assigned.
- aminoimidazole carboxamide ribonucleotide ⇌ 5-Amino-4-imidazolecarboxyamide in the cell. 2.4.2.7c, no gene assigned.
- malate ⇌ H2O + fumarate in the cell. 4.2.1.2, no gene assigned.
- H2O + inosine-5'-phosphate ⇌ inosine + phosphate O4P in the cell. 3.1.3.5c, no gene assigned.
- H2O + xanthosine-5-phosphate ⇌ phosphate O4P + xanthosine in the cell. 3.1.3.5d, no gene assigned.
- AMP + H2O ⇌ adenosine + phosphate O4P in the cell. 3.1.3.5a, no gene assigned.
- H2O + S-adenosyl-L-homocysteine ⇌ L-homocysteine + adenosine in the cell. 3.3.1.1, no gene assigned.
- O-acetyl-L-homoserine ⇌ L-homocysteine in the cell. 2.5.1.48, no gene assigned.
- 5-methyl-THF + L-homocysteine ⇌ L-methionine + tetrahydrofolate in the cell. 2.1.1.13, no gene assigned.
- ATP + H2O + L-methionine → S-adenosyl-L-methionine + diphosphate + phosphate O4P in the cell. 2.5.1.6, no gene assigned.
- 2-octaprenyl-6-hydroxyphenol + S-adenosyl-L-methionine ⇌ 2-octaprenyl-6-methoxyphenol + S-adenosyl-L-homocysteine in the cell. 2.1.1.64b, no gene assigned.
- 2-octaprenyl-6-methoxyphenol + O2 → 2-octaprenyl-6-methoxy-1,4-benzoquinone + H2O in the cell. 1.14.13.-a, no gene assigned.
- 2-octaprenyl-6-methoxy-1,4-benzoquinone + S-adenosyl-L-methionine → 2-octaprenyl-3-methyl-6-methoxy-1,4-benzoquinone + S-adenosyl-L-homocysteine in the cell. 2.1.1.-c, no gene assigned.
- 2-octaprenyl-3-methyl-6-methoxy-1,4-benzoquinone + O2 ⇌ 3-demethylubiquinone-8 + H2O in the cell. 1.14.13.-b, no gene assigned.
- 3-demethylubiquinone-8 + S-adenosyl-L-methionine ⇌ S-adenosyl-L-homocysteine + ubiquinone-8 in the cell. 2.1.1.64a, no gene assigned.
- S-adenosyl-L-methionine + cobalt-precorrin-2 ⇌ S-adenosyl-L-homocysteine + cobalt-precorrin-3 in the cell. 2.1.1.151, no gene assigned.
- S-adenosyl-L-methionine + cobalt-precorrin-3 ⇌ S-adenosyl-L-homocysteine + cobalt-precorrin-4 in the cell. 2.1.1.131a, no gene assigned.
- S-adenosyl-L-methionine + cobalt-precorrin-4 ⇌ S-adenosyl-L-homocysteine + cobalt-precorrin-5A in the cell. 2.1.1.133a, no gene assigned.
- H2O + cobalt-precorrin-5A ⇌ acetaldehyde + cobalt-precorrin-5B in the cell. RXN-8763, no gene assigned.
- deoxyribose-5-phosphate ⇌ D-glyceraldehyde-3-phosphate + acetaldehyde in the cell. 4.1.2.4, no gene assigned.
- L-serine + indole-3-glycerol-phosphate ⇌ D-glyceraldehyde-3-phosphate + H2O + L-tryptophan in the cell. 4.2.1.20a, no gene assigned.
- D-glyceraldehyde-3-phosphate + pyruvate → 1-deoxy-D-xylulose 5-phosphate + CO2 in the cell. 2.2.1.7, no gene assigned.
- 2-C-methyl-D-erythritol-4-phosphate + H+ + NADP+ ⇌ 1-deoxy-D-xylulose 5-phosphate + NADPH in the cell. 1.1.1.267, no gene assigned.
- 1-amino-propan-2-one-3-phosphate + 1-deoxy-D-xylulose 5-phosphate → 2 H2O + phosphate O4P + pyridoxine-5'-phosphate in the cell. 2.6.99.2, no gene assigned.
- H2O + dAMP ⇌ 5'-deoxyadenosine + phosphate O4P in the cell. 3.1.3.5b, no gene assigned.
- adenosine + phosphate O4P ⇌ adenine + ribose-1-phosphate in the cell. 2.4.2.-b, no gene assigned.
- GMP + H2O ⇌ guanosine + phosphate O4P in the cell. 3.1.3.5e, no gene assigned.
- H2O + dGMP ⇌ deoxyguanosine + phosphate O4P in the cell. 3.1.3.5f, no gene assigned.
- H2O + guanosine 3'-diphosphate 5'-triphosphate ⇌ guanosine 5'-diphosphate,3'-diphosphate + phosphate O4P in the cell. 3.6.1.11, no gene assigned.
- H2O + guanosine 5'-diphosphate,3'-diphosphate ⇌ GDP + diphosphate in the cell. 3.1.7.2, no gene assigned.
- ADP + ATP ⇌ 5',5'''-diadenosine tetraphosphate + phosphate O4P in the cell. 2.7.7.53b, no gene assigned.
- H2O + dihydroneopterin phosphate ⇌ 7,8-dihydro-D-neopterin + phosphate O4P in the cell. 3.6.1.-b, no gene assigned.
- 7,8-dihydro-D-neopterin ⇌ 6-hydroxymethyl-7,8-dihydropterin + glycolaldehyde in the cell. 4.1.2.25, no gene assigned.
- 6-hydroxymethyl-7,8-dihydropterin + ATP → (2-amino-4-hydroxy-7,8-dihydropteridin-6-yl)methyl diphosphate + AMP in the cell. 2.7.6.3, no gene assigned.
- ATP + formate + tetrahydrofolate ⇌ 10-formyl-tetrahydrofolate + ADP + phosphate O4P in the cell. 6.3.4.3, no gene assigned.
- 10-formyl-tetrahydrofolate + H2O + L-methionyl-tRNAmet → N-formyl-L-methionyl-tRNAfmet + tetrahydrofolate in the cell. tRNA 2.1.2.9b, no gene assigned.
- H-Protein-S-aminomethyldihydrolipoyllysine + tetrahydrofolate → 5,10-methylene-THF + [H protein]-dihydrolipoyllysine C8H16NOS2R + ammonia H3N in the cell. 2.1.2.10a, no gene assigned.
- 5,10-methylene-THF + H+ + NADP+ ⇌ 5,10-methenyltetrahydrofolate + NADPH in the cell. 1.5.1.5, no gene assigned.
- 5,10-methenyltetrahydrofolate + 5-phospho-ribosyl-glycineamide + H2O → 5'-phosphoribosyl-N-formylglycineamide + tetrahydrofolate in the cell. 2.1.2.2b, no gene assigned.
- 5,10-methenyltetrahydrofolate + H2O ⇌ 10-formyl-tetrahydrofolate in the cell. 3.5.4.9a, no gene assigned.
- 10-formyl-tetrahydrofolate + H2O → formate + tetrahydrofolate in the cell. 3.5.1.10, no gene assigned.
- 1-(5'-Phosphoribosyl)-5-amino-4-imidazolecarboxamide + ATP + formate ⇌ 1-(5'-Phosphoribosyl)-5-formamido-4-imidazolecarboxamide + ADP + phosphate O4P in the cell. 6.3.4.-, no gene assigned.
- ATP + L-glutamate + tetrahydrofolate-L-glutamate ⇌ ADP + a tetrahydrofolate polyglutamate + phosphate O4P in the cell. 6.3.2.17b, no gene assigned.
- H+ + NADP+ + N-acetyl-L-glutamate 5-semialdehyde + phosphate O4P ⇌ NADPH + N-acetylglutamyl-phosphate in the cell. 1.2.1.38, no gene assigned.
- acetyl-CoA + phosphate O4P ⇌ acetylphosphate + CoA in the cell. 2.3.1.8, no gene assigned.
- ATP + acetate ⇌ ADP + acetylphosphate in the cell. 2.7.2.1, no gene assigned.
- 2 ATP + 2 H2O + 2 L-glutamine + cobyrinate ⇌ 2 ADP + 2 L-glutamate + cob(II)yrinate a,c-diamide + 2 phosphate O4P in the cell. 6.3.1.-, no gene assigned.
- 7,8-dihydropteroate + ATP + L-glutamate → 7,8-dihydrofolate + ADP + phosphate O4P in the cell. 6.3.2.17c, no gene assigned.
- 5-amino-6-(5'-phosphoribitylamino)uracil + H2O ⇌ 5-amino-6-ribitylamino-2,4(1H,3H)-pyrimidinedione + phosphate O4P in the cell. RIBOPHOSPHAT-RXN, no gene assigned.
- 3,4-dihydroxy-2-butanone-4-P + 5-amino-6-ribitylamino-2,4(1H,3H)-pyrimidinedione → 6,7-dimethyl-8-(1-D-ribityl)lumazine + 2 H2O + phosphate O4P in the cell. LUMAZINESYN-RXN, no gene assigned.
- 2 6,7-dimethyl-8-(1-D-ribityl)lumazine → 5-amino-6-ribitylamino-2,4(1H,3H)-pyrimidinedione + riboflavin in the cell. 2.5.1.9, no gene assigned.
- ATP + riboflavin → ADP + FMN in the cell. 2.7.1.26, no gene assigned.
- FMN + 2 cob(II)yrinate a,c-diamide → FMNH2 + 2 cob(I)yrinate a,c-diamide in the cell. 1.16.8.1, no gene assigned.
- FMNH2 + thioredoxin disulfide → FMN + thioredoxin in the cell. FMNH2, no gene assigned.
- ATP + FMN → FAD + diphosphate in the cell. 2.7.7.2, no gene assigned.
- H2O + dADP + thioredoxin ⇌ ADP + thioredoxin disulfide in the cell. 1.17.4.1a, no gene assigned.
- H2O + dGDP + thioredoxin ⇌ GDP + thioredoxin disulfide in the cell. 1.17.4.1c, no gene assigned.
- H2O + nitrite NO2 + 2 thioredoxin disulfide ⇌ nitrate NO3 + 2 thioredoxin in the cell. 1.7.7.2, no gene assigned.
- 2 H2O + ammonia H3N + 6 thioredoxin disulfide ⇌ 7 H+ + nitrite NO2 + 6 thioredoxin in the cell. 1.7.7.1, no gene assigned.
- phosphoadenosine-5'-phosphosulfate + thioredoxin ⇌ adenosine-3',5'-bisphosphate + sulfite O3s + thioredoxin disulfide in the cell. 1.8.4.8, no gene assigned.
- sulfite O3s → H2O + O2 + S0 in the cell. 1.13.11.8, no gene assigned.
- 2 S0 + 2 S-adenosyl-L-methionine + a protein-N-6-octanoyl-lysine → 2 5'-deoxyadenosine + 2 L-methionine + a protein-N-6-lipoyl-lysine in the cell. 2.8.1.8a, no gene assigned.
- ATP + L-methionine → AMP + L-methionyl-tRNAmet + diphosphate in the cell. tRNA 6.1.1.10, no gene assigned.
- L-methionine + glutathione → (5-L-glutamyl)-L-methionine + cysteinylglycine in the cell. 2.3.2.2t, no gene assigned.
- (5-L-glutamyl)-L-methionine → 5-oxoproline + L-methionine in the cell. 2.3.2.4s, no gene assigned.
- L-methionine → Met in the cell. Metbm, no gene assigned.
- Ala + Arg + Asn + Asp + Cys + Gln + Glu + Gly + His + Ile + Leu + Lys + Met + Phe + Pro + Ser + Thr + Trp + Tyr + Val ⇌ a protein in the cell. a protein, no gene assigned.
- a protein + octanoyl-[acyl-carrier protein] C8H15OSR → a protein-N-6-octanoyl-lysine + an [acyl-carrier protein] in the cell. 2.3.1.181a, no gene assigned.
- an [acyl-carrier protein] + malonyl-CoA → a malonyl-ACP + CoA in the cell. 2.3.1.39, no gene assigned.
- a malonyl-ACP + an acetyl-ACP → CO2 + acetoacetyl-[acp] C4H5O2SR in the cell. 2.3.1.41b, no gene assigned.
- H+ + NADP+ + acetoacetyl-[acp] C4H5O2SR ⇌ (3R)-3-Hydroxybutanoyl-[acyl-carrier protein] C4H7O2SR + NADPH in the cell. 1.1.1.100a, no gene assigned.
- (3R)-3-Hydroxybutanoyl-[acyl-carrier protein] C4H7O2SR ⇌ H2O + but-2-enoyl-[acyl-carrier protein] C4H5OSR in the cell. 4.2.1.-a, no gene assigned.
- H+ + NAD+ + but-2-enoyl-[acyl-carrier protein] C4H5OSR ⇌ NADH + butyryl-[acyl-carrier protein] C4H7OSR in the cell. 1.3.1.9a, no gene assigned.
- a malonyl-ACP + butyryl-[acyl-carrier protein] C4H7OSR → 3-oxohexanoyl-[acyl-carrier protein] C6H9O2SR + CO2 in the cell. 2.3.1.41c, no gene assigned.
- 3-oxohexanoyl-[acyl-carrier protein] C6H9O2SR + H+ + NADP+ ⇌ NADPH + (R)-3-Hydroxyhexanoyl-[acyl-carrier protein] C6H11O2SR in the cell. 1.1.1.100b, no gene assigned.
- (R)-3-Hydroxyhexanoyl-[acyl-carrier protein] C6H11O2SR ⇌ H2O + trans-hex-2-enoyl-[acyl-carrier protein] C6H9OSR in the cell. 4.2.1.-b, no gene assigned.
- H+ + NAD+ + trans-hex-2-enoyl-[acyl-carrier protein] C6H9OSR ⇌ NADH + hexanoyl-[acyl-carrier protein] C6H11OSR in the cell. 1.3.1.9b, no gene assigned.
- a malonyl-ACP + hexanoyl-[acyl-carrier protein] C6H11OSR → 3-oxooctanoyl-[acyl-carrier protein] C8H13O2SR + CO2 + an [acyl-carrier protein] in the cell. 2.3.1.41d, no gene assigned.
- 3-oxooctanoyl-[acyl-carrier protein] C8H13O2SR + H+ + NADP+ ⇌ NADPH + (R)-3-Hydroxyoctanoyl-[acyl-carrier protein] C8H15O2SR in the cell. 1.1.1.100c, no gene assigned.
- (R)-3-Hydroxyoctanoyl-[acyl-carrier protein] C8H15O2SR ⇌ H2O + trans-oct-2-enoyl-[acyl-carrier protein] C8H13OSR in the cell. 4.2.1.-c, no gene assigned.
- H+ + NAD+ + trans-oct-2-enoyl-[acyl-carrier protein] C8H13OSR ⇌ NADH + octanoyl-[acyl-carrier protein] C8H15OSR in the cell. 1.3.1.9c, no gene assigned.
- a malonyl-ACP + octanoyl-[acyl-carrier protein] C8H15OSR → 3-oxodecanoyl-[acyl-carrier protein] C10H17O2SR + CO2 + an [acyl-carrier protein] in the cell. 2.3.1.41e, no gene assigned.
- 3-oxodecanoyl-[acyl-carrier protein] C10H17O2SR + H+ + NADP+ ⇌ NADPH + (R)-3-Hydroxydecanoyl-[acyl-carrier protein] C10H19O2SR in the cell. 1.1.1.100d, no gene assigned.
- (R)-3-Hydroxydecanoyl-[acyl-carrier protein] C10H19O2SR ⇌ H2O + trans-dec-2-enoyl-[acyl-carrier protein] C10H17OSR in the cell. 4.2.1.-d, no gene assigned.
- H+ + NAD+ + trans-dec-2-enoyl-[acyl-carrier protein] C10H17OSR ⇌ NADH + decanoyl-[acyl-carrier protein] C10H19OSR in the cell. 1.3.1.9d, no gene assigned.
- a malonyl-ACP + decanoyl-[acyl-carrier protein] C10H19OSR → 3-oxododecanoyl-[acyl-carrier protein] C12H21O2SR + CO2 + an [acyl-carrier protein] in the cell. 2.3.1.41f, no gene assigned.
- 3-oxododecanoyl-[acyl-carrier protein] C12H21O2SR + H+ + NADP+ ⇌ NADPH + (R)-3-Hydroxydodecanoyl-[acyl-carrier protein] C12H23O2SR in the cell. 1.1.1.100e, no gene assigned.
- (R)-3-Hydroxydodecanoyl-[acyl-carrier protein] C12H23O2SR ⇌ H2O + trans-dodec-2-enoyl-[acyl-carrier protein] C12H21OSR in the cell. 4.2.1.-e, no gene assigned.
- H+ + NAD+ + trans-dodec-2-enoyl-[acyl-carrier protein] C12H21OSR ⇌ NADH + dodecanoyl-[acyl-carrier protein] C12H23OSR in the cell. 1.3.1.9e, no gene assigned.
- a malonyl-ACP + dodecanoyl-[acyl-carrier protein] C12H23OSR → 3-oxotetradecanoyl-[acyl-carrier protein] C14H25O2SR + CO2 + an [acyl-carrier protein] in the cell. 2.3.1.41g, no gene assigned.
- 3-oxotetradecanoyl-[acyl-carrier protein] C14H25O2SR + H+ + NADP+ ⇌ NADPH + (R)-3-Hydroxytetradecanoyl-[acyl-carrier protein] C14H27O2SR in the cell. 1.1.1.100f, no gene assigned.
- (R)-3-Hydroxytetradecanoyl-[acyl-carrier protein] C14H27O2SR ⇌ H2O + trans-tetradec-2-enoyl-[acyl-carrier protein] C14H25OSR in the cell. 4.2.1.-f, no gene assigned.
- H+ + NAD+ + trans-tetradec-2-enoyl-[acyl-carrier protein] C14H25OSR ⇌ NADH + tetradecanoyl-[acyl-carrier protein] C14H27OSR in the cell. 1.3.1.9f, no gene assigned.
- a malonyl-ACP + tetradecanoyl-[acyl-carrier protein] C14H27OSR → 3-oxohexadecanoyl-[acyl-carrier protein] C16H29O2SR + CO2 + an [acyl-carrier protein] in the cell. 2.3.1.41h, no gene assigned.